Equation: a haloacetate + H2O = a halide anion + glycolate + H(+)
Left side:
- a haloacetate [haloacetate(1−)]: CHEBI:85638; formula C2H2O2X, charge -1; SMILES *CC(=O)[O-]
- H2O [water]: CHEBI:15377; formula H2O, charge 0; SMILES O
Right side:
- a halide anion [halide anion]: CHEBI:16042; formula X, charge -1; SMILES [*-]
- glycolate: CHEBI:29805; formula C2H3O3, charge -1; SMILES O=C([O-])CO
- H(+) [hydron]: CHEBI:15378; formula H, charge 1; SMILES [H+]
Reaction SMILES (left to right): *CC(=O)[O-].[H]O[H]>>[*-].O=C([O-])CO.[H+]
Status: approved, chemically balanced.
General form of 4 reaction(s):
- chloroacetate + H2O = glycolate + chloride + H(+) (RHEA:25189)
- fluoroacetate + H2O = fluoride + glycolate + H(+) (RHEA:30051)
- bromoacetate + H2O = glycolate + bromide + H(+) (RHEA:87751)
- iodoacetacte + H2O = glycolate + iodide + H(+) (RHEA:87755)

Enzymes curated in Swiss-Prot (4 proteins, 3 organisms):
- Burkholderia sp: fac-dex (Q1JU72; physiological direction left-to-right; experimental; PMID:19218394)
- Moraxella sp. (strain B): dehH1 (Q01398; physiological direction left-to-right; experimental); dehH2 (Q01399; physiological direction left-to-right; experimental)
- Rhodopseudomonas palustris (strain ATCC BAA-98 / CGA009): RPA1163 (Q6NAM1; experimental; PMID:21510690)

Literature: PMID:19218394, PMID:21510690

Enzyme classification: EC 3.8.1.3, haloacetate dehalogenase
Gene Ontology function: GO:0018785 haloacetate dehalogenase activity
Cross-references: MetaCyc HALOACETATE-DEHALOGENASE-RXN; KEGG R02336
Comment: "Purification, characterization, and gene cloning of a novel fluoroacetate dehalogenase from Burkholderia sp. FA1." Kurihara T., Yamauchi T., Ichiyama S., Takahata H., Esaki N. J. Mol. Catal., B Enzym. 23:347-355(2003) and "Sequence- and activity-based screening of microbial genomes for novel dehalogenases." Chan W.Y., Wong M., Guthrie J., Savchenko A.V., Yakunin A.F., Pai E.F., Edwards E.A. Microb. Biotechnol. 3:107-120(2010)
Rhea entry RHEA:11044.
